# OXNAD1
Organism: Homo sapiens
Identifier: Q96HP4
Protein name: Oxidoreductase NAD-binding domain-containing protein 1

Regulation collected from pathway and interaction resources:
- MYC (Myc proto-oncogene protein) activates OXNAD1 [SPIKE; PMID 17093053]
- CREB1 (Cyclic AMP-responsive element-binding protein 1) induces transcription of OXNAD1 [IntAct; PMID 24315104]
- FOXP3 (Forkhead box protein P3) regulates transcription of OXNAD1 [HTRIdb; PMID 20554955]
- NCOR1 (Nuclear receptor corepressor 1) induces transcription of OXNAD1 [IntAct; PMID 24315104]

Intercellular roles and location: intracellular